# 1-[6-Hydroxy-2-(4-hydroxyphenyl)-1-benzofuran-3-yl]ethanone
KEGG compound C15110
Also called: 6-Hydroxy-2-(4-hydroxyphenyl)-3-benzofuranyl methyl ketone

[Properties]
- Formula: C16H12O4
- Exact mass: 268.0736
- Mol weight: 268.2641

[Cross-references]
- CAS: 2726-50-3
- PubChem: 17396107
- ChEBI: 79629
- NIKKAJI: J2.792.994J
